MNXR146333: 2'-deoxyuridine 5'-diphosphate:oxidized-thioredoxin 2'-oxidoreductase

Reaction: UDP + Thioredoxin = dUDP + Thioredoxin disulfide + H2O
Mass and charge balanced.
Compounds:
- UDP (MNXM1102128; chebi:58223), C9H11N2O12P2, charge -3, SMILES O=C1C=CN([C@@H]2O[C@H](COP(=O)([O-])OP(=O)([O-])[O-])[C@@H](O)[C@H]2O)C(=O)N1
- Thioredoxin (MNXM741334; keggC:C00342), C10H14N4O4S2*4, charge 0, SMILES [*]N[C@@H](CS)C(=O)N[C@@H]([*])C(=O)N[C@@H]([*])C(=O)N[C@@H](CS)C([*])=O
- dUDP (MNXM572; chebi:60471), C9H11N2O11P2, charge -3, SMILES O=C1C=CN([C@H]2C[C@H](O)[C@@H](COP(=O)([O-])OP(=O)([O-])[O-])O2)C(=O)N1
- Thioredoxin disulfide (MNXM729077; keggC:C00343), C10H12N4O4S2*4, charge 0, SMILES [*]N[C@H]1CSSC[C@@H](C([*])=O)NC(=O)[C@H]([*])NC(=O)[C@H]([*])NC1=O
- H2O (WATER; mnx:WATER), H2O, charge 0, SMILES [H]O[H]
EC numbers: 1.17.4.1 (ribonucleoside-diphosphate reductase)

The same reaction in each source database:
- KEGG R02018 (2'-deoxyuridine 5'-diphosphate:oxidized-thioredoxin 2'-oxidoreductase): dUDP + Thioredoxin disulfide + H2O <=> Thioredoxin + UDP
